# C1y-C1y:O2x+*-*+S2a:C1y+O2x-C1y+O2x; O2x-O1a:C1y-*:C1y-C1y
KEGG reaction class RC02527 (atom-type changes at the reaction centre, the different atoms and the matched atoms)

## Substrate-product pairs
Aflatoxin B1exo-8,9-epoxide-GSH / Aflatoxin B1-exo-8,9-epoxide

## Reactions
Aflatoxin B1-exo-8,9-epoxide + Glutathione <=> Aflatoxin B1exo-8,9-epoxide-GSH (R09409)

## Pathways
Metabolism of xenobiotics by cytochrome P450 (rn00980)

## Orthologs
glutathione S-transferase [EC:2.5.1.18] (K00799)
prostaglandin-H2 D-isomerase / glutathione transferase [EC:5.3.99.2 2.5.1.18] (K04097)
glutathione S-transferase kappa 1 [EC:2.5.1.18] (K13299)
glutathione S-transferase P [EC:2.5.1.18] (K23790)
